Different types of autophagy
Selective Autophagy Regulates Cell Cycle in Cancer Therapy. Kai Zheng, et al. Theranostics. 2019;9(1):104-125. PMC6332805, F2

Different types of autophagy. (A) CMA. Proteins degraded by CMA are identified in the cytosol by HSC70/cochaperons complexes. Upon binding to the KFERQ motif, HSC70/cochaperons complexes bring them to the surface of lysosomes and bind to the receptor protein LAMP2A, which in turn promotes LAMP2A multimerization to form a translocation complex within the help of Heat shock protein 90 (Hsp90). Upon unfolding, substrate proteins cross the lysosomal membrane and undergo complete degradation. (B) Macroautophagy. Efficient macroautophagy involves the sequestration of cellular material, the formation of autophagosomes, their fusion with lysosomes, and lysosomal degradation of the autophagolysosomal content. An unidentified membrane source delivers lipid bi-layers for the formation of preautophagosomal membranes, the so-called 'nucleation process', which recruits the PtdIns3P Class III complex consisting of at least BECN1, VPS34, ATG14 or UVRAG. Besides, two ubiquitin-like ATG conjugation systems are activated to allow for autophagosomes formation and cytosolic cargo incorporation (either specifically via receptors or nonspecifically). For instance, the ATG12-ATG5:ATG16L1 complex conjugates phosphoethanolamine to LC3 to form lapidated LC3 (LC3-II), which may promote substrate uptake upon binding to different receptors, such as p62. After the completed autophagosomes have enclosed substrates, they can fuse with endosomes or lysosomes to form amphisomes or autolysosomes, the molecular machinery of which is shared with the endocytic pathway. Finally the inner content gets released into the lysosome/autolysosome and is being degraded by lysosomal hydrolases. (C) Microautophagy and Endosomal microautophagy. Endosomes engulf cytosolic materials within multivesicular bodies that contain other cytosolic components, and degrade these materials when fusion with lysosomes. The endosomal invagination relies on the ESCRT systems. Microautophagy can also selectivity degrade proteins bearing the KFERQ motif. Those KFERQ-containing cargos are targeted by HSC70 and unlike CMA, delivered to lysosome or endosome through the binding of HSC70 to endosomal membrane phosphatidylserines, independent of LAMP2A.

Candidate Homo sapiens genes, from OCR of the figure and alias matching: ATG12, ATG5, ATG14
